Regulon: NrdR regulon
Species: Escherichia coli K-12 MG1655
Database: RegulonDB 14.5
Description: NrdR is a zinc-finger/ATP cone transcriptional regulatory protein that regulates the expression of several operons that encode ribonucleotide reductases (RNRs), according to the abundance of deoxyribonucleoside triphosphates (dNTPs) generated from ribonucleotides . NrdR has an N-terminal zinc-finger-like DNA-binding domain and a C-terminal ATP cone domain. The ATP cone domain is similar to the allosteric domain found in some RNRs NrdR is bound by approximately equal amounts of ATP and dATP in vivo. Triphosphates bind preferentially to NrdR compared to nucleoside monophosphates and triphosphates NrdR is directly regulated by ATP, rather than ATP serving as the cofactor to facilitate dATP binding. The apo and holo forms of NrdR are capable of binding to DNA; furthermore, this binding capability is enhanced by high concentrations of zinc. In Streptomyces coelicolor, it was shown that NrdR is an oligomeric protein that binds zinc, ATP, dATP, and the previously hypothesized NrdR box .
Encoded by: nrdR
Also called: YbaD; NrdR
Active forms: NrdR-Zn2+ATP-dATP
Effectors that activate it: Zn2+
Effectors bound in the interactions listed: Zn2+ATP-dATP
Regulator type: transcription factor
Targets: 9 genes (0 activated, 9 repressed, 0 both)
Sequences: binding site in capitals, flanks in lower case

Regulated transcription units and genes:
- nrdAB-yfaE (promoter nrdAp, sigma70): nrdA, ribonucleoside-diphosphate reductase 1 subunit α; nrdB, ribonucleoside-diphosphate reductase 1 subunit β; yfaE, ferredoxin-like diferric-tyrosyl radical cofactor maintenance protein YfaE
    repressor when bound to Zn2+ATP-dATP, site agggtcatttTCACACTATCTTGCAGtgaatcccaa at -7.5 from the transcription start; confirmed evidence (a person inferred or reviewed a computer inference of sequence function based on similarity to a consensus sequence.; binding of purified proteins; site mutation; gene expression analysis). PMID 17496099
    repressor when bound to Zn2+ATP-dATP, site ccaaacatacCCCCTATATATAGTGTtctaagcagc at 25.5 from the transcription start; confirmed evidence (a person inferred or reviewed a computer inference of sequence function based on similarity to a consensus sequence.; binding of purified proteins; site mutation; gene expression analysis). PMID 17496099, 40029022
    repressor when bound to Zn2+ATP-dATP, site gcagcttcccGTACTACAGGTAGTCTgcatgaaact at 56.5 from the transcription start; strong evidence (binding of purified proteins; gene expression analysis). PMID 17496099, 40029022
- nrdHIEF (promoter nrdHp, sigma70): nrdH, glutaredoxin-like protein NrdH; nrdI, dimanganese-tyrosyl radical cofactor maintenance flavodoxin NrdI; nrdE, ribonucleoside-diphosphate reductase 2 subunit α; nrdF, ribonucleoside-diphosphate reductase 2 subunit β
    repressor when bound to Zn2+ATP-dATP, site aatcttttttCAACTACATCTAGTATctctgtatca at -14.5 from the transcription start; strong evidence (a person inferred or reviewed a computer inference of sequence function based on similarity to a consensus sequence.; binding of purified proteins; gene expression analysis; green fluorescent protein reporter gene assay evidence). PMID 17496099, 39967291, 40029022
    repressor when bound to Zn2+ATP-dATP, site cgaccactatTTGCTATATATTGTGTggttgaatct at -45.5 from the transcription start; strong evidence (a person inferred or reviewed a computer inference of sequence function based on similarity to a consensus sequence.; binding of purified proteins; gene expression analysis; green fluorescent protein reporter gene assay evidence). PMID 17496099, 39967291, 40029022
- nrdDG (promoter nrdDp, sigma70): nrdD, anaerobic ribonucleoside-triphosphate reductase; nrdG, anaerobic ribonucleoside-triphosphate reductase activating protein
    repressor when bound to Zn2+ATP-dATP, site ttgatgcaaaGCACTATATATAGACTttaaaatgcg at -22.5 from the transcription start; strong evidence (a person inferred or reviewed a computer inference of sequence function based on similarity to a consensus sequence.; binding of purified proteins; gene expression analysis). PMID 17496099, 40029022
    repressor when bound to Zn2+ATP-dATP, site atgcgtcccaACCCAATATGTTGTATtaatcgacta at 9.5 from the transcription start; strong evidence (a person inferred or reviewed a computer inference of sequence function based on similarity to a consensus sequence.; binding of purified proteins; gene expression analysis). PMID 17496099, 40029022
